Phosphatidylethanolamine biosynthesis in Alkalilimnicola ehrlichii (strain ATCC BAA-1101 / DSM 17681 / MLHE-1)

Class: Phospholipid metabolism

Sub-pathway: phosphatidylethanolamine from CDP-diacylglycerol
Step 2 of 2: Phosphatidylserine decarboxylase proenzyme, gene psd (Mlg_0862), UniProt Q0AAC1, EC 4.1.1.65
  a 1,2-diacyl-sn-glycero-3-phospho-L-serine + H(+) = a 1,2-diacyl-sn-glycero-3-phosphoethanolamine + CO2 [RHEA:20828]
  Cofactors: pyruvate
  Location: Cell membrane; Peripheral membrane protein
  Evidence for the pathway: by sequence model
